gypenoside XVII
Homo sapiens, Comparative Toxicogenomics Database, MeSH C000717558

Effects on cell and tissue processes:
- gypenoside XVII results in increased cellular response to chemical stress, in HeLa Cells, MDA-MB-231 Cells (PMID 28534845)
- gypenoside XVII results in increased negative regulation of cell population proliferation, in HeLa Cells, MDA-MB-231 Cells (PMID 28534845)
